# DVL3
Type: protein
Organism: Homo sapiens
Identifier: Q92997
Protein name: Segment polarity protein dishevelled homolog DVL-3

Curated causal relations that act on it:
FZD1 (Frizzled-1) up-regulates the activity of DVL3 by binding.
  Evidence (PMID 23151663; Homo sapiens): Upon ligand binding, DVL proteins are recruited to Frizzled receptors at the plasma membrane and co-recruit cytoplasmic transducers, such as Axin, CK1 and GSK3 binding protein (GBP), presumably along with their partners, to promote ?-catenin-dependent signalling.

FZD2 (Frizzled-2) up-regulates the activity of DVL3 by binding.
  Evidence (PMID 23151663; Homo sapiens): Upon ligand binding, DVL proteins are recruited to Frizzled receptors at the plasma membrane and co-recruit cytoplasmic transducers, such as Axin, CK1 and GSK3 binding protein (GBP), presumably along with their partners, to promote ?-catenin-dependent signalling.

FZD4 (Frizzled-4) up-regulates the activity of DVL3 by binding.
  Evidence (PMID 27096005; Homo sapiens): Through study of FZD4 and its associated ligand Norrin, we report that a minimum of three residues distal to the KTXXXW motif in the C-terminal tail of Frizzled-4 are essential for DVL recruitment and robust Lef/Tcf-dependent transcriptional activation in response to Norrin.

FZD5 (Frizzled-5) up-regulates the activity of DVL3 by binding.
  Evidence (PMID 23151663; Homo sapiens): Upon ligand binding, DVL proteins are recruited to Frizzled receptors at the plasma membrane and co-recruit cytoplasmic transducers, such as Axin, CK1 and GSK3 binding protein (GBP), presumably along with their partners, to promote ?-catenin-dependent signalling.

LRRFIP2 (Leucine-rich repeat flightless-interacting protein 2) up-regulates DVL3 by binding.
  Evidence (PMID 15677333; Homo sapiens): In particular, a previously unrecognized activator, lrrfip2 (leucine-rich repeat in flightless interaction protein 2), was found that interacts with dvl to increase the cellular levels of _-catenin and activate _-catenin/lef/tcf-dependent transcriptional activity

LRRK2 (Leucine-rich repeat serine/threonine-protein kinase 2) up-regulates DVL3 by binding.
  Evidence (PMID 23754980; Homo sapiens): Subsequent assays confirmed a direct interaction between the lrrk2 roccor domain and all three human dvl proteins, these data are consistent with a role for lrrk2 in the activation of canonical wnt signaling bringing dvl proteins to cellular membranes.

RYK (Inactive tyrosine-protein kinase RYK) up-regulates DVL3 by binding.
  Evidence (PMID 15454084; Homo sapiens): Ryk also binds to dishevelled, through which it activates the canonical wnt, providing a link between wnt and dishevelled

SDC4 (Syndecan-4) up-regulates DVL3 by binding.
  Evidence (PMID 23151663; Homo sapiens): Like other wnt co-receptors, syndecan 4 directly interacts with dvl during pcp 1.

KHSRP (Far upstream element-binding protein 2) down-regulates DVL3 by binding.
  Evidence (PMID 2848118; Homo sapiens, neutrophil, monocyte): Ksrp was shown to interact with the c-terminus of dvl3. We show that ksrp negatively regulates wnt/beta-catenin signaling at the level of post-transcriptional ctnnb1 (beta-catenin) mrna stability.

NKD1 (Protein naked cuticle homolog 1) down-regulates DVL3 by binding.
  Evidence (PMID 20858476; Homo sapiens): Naked (nkd)1 and nkd2 are mammalian homologs of drosophila naked cuticle, which negatively regulates canonical wnt signaling by binding dishevelled. various reports using cell culture assays indicate that nkd-mediated wnt antagonism involves dvl degradation
  Evidence (PMID 15064403; Homo sapiens, kidney): Naked (nkd)1 and nkd2 are mammalian homologs of drosophila naked cuticle, which negatively regulates canonical wnt signaling by binding dishevelled. various reports using cell culture assays indicate that nkd-mediated wnt antagonism involves dvl degradation

CSNK1E (Casein kinase I isoform epsilon) down-regulates the activity of DVL3 by phosphorylation at Ser280 (DGGIYIGsIMKGGAV), Ser311 (EINFENMsNDDAVRV).
  Evidence (PMID 24993822; in vitro): Co-expression of CK1ϵ with FLAG-Dvl3 retards electrophoretic migration and induces phosphorylation-dependent shift of Dvl (PS-Dvl3). mutations of Ser-280 and Ser-311 prevent efficient activation of Wnt/β-catenin by Dvl3.

WDFY3 (WD repeat and FYVE domain-containing protein 3) destabilizes DVL3 by relocalization.
  Evidence (PMID 27008544; Homo sapiens, SH-SY5Y cell): Our data taken together with the known role of ALFY in autophagy, demonstrate specific targeting and autophagy-mediated removal of DVL3 by hALFY.